MYL6B: innate immunity interactions
Curated in InnateDB. Organism: Homo sapiens.

RNF2 (RING1B) physically associates with MYL6B (physical association). anti bait coimmunoprecipitation, epithelial cell, prostate gland, PMID 24457600